# FOS,JUN Complex

Organism: Homo sapiens

## Subunits
Transcription factor AP-1 (JUN, UniProt P05412). Transcription factor that recognizes and binds to the enhancer heptamer motif 5'-TGA[CG]TCA-3'. Promotes activity of NR5A1 when phosphorylated by HIPK3 leading to increased steroidogenic gene expression upon cAMP signaling pathway stimulation. Involved in activated KRAS-mediated transcriptional activation of USP28 in colorectal cancer (CRC) cells (PubMed:24623306). Binds to the USP28 promoter in colorectal cancer (CRC) cells (PubMed:24623306).
Proto-oncogene c-Fos (FOS, UniProt P01100). Nuclear phosphoprotein which forms a tight but non-covalently linked complex with the JUN/AP-1 transcription factor. In the heterodimer, FOS and JUN/AP-1 basic regions each seems to interact with symmetrical DNA half sites. On TGF-beta activation, forms a multimeric SMAD3/SMAD4/JUN/FOS complex at the AP1/SMAD-binding site to regulate TGF-beta-mediated signaling. Has a critical function in regulating the development of cells destined to form and maintain the skeleton. It is thought to have an important role in signal transduction, cell proliferation and differentiation. In growing cells, activates phospholipid synthesis, possibly by activating CDS1 and PI4K2A. This activity requires Tyr-dephosphorylation and association with the endoplasmic reticulum.

## Reactions it takes part in
MAPK14+phosphate complex + Transcription factor AP-1 + Proto-oncogene c-Fos => FOS,JUN Complex

## Regulation
Mitogen-activated protein kinase 8 without Magnesium activates (+) FOS,JUN Complex
ETS domain-containing protein Elk_1 activates (+) FOS,JUN Complex
Mitogen-activated protein kinase 3 with Phosphate activates (+) FOS,JUN Complex
Mitogen-activated protein kinase 14 with Magnesium activates (+) FOS,JUN Complex